The 11 TMS uncharacterized protein (11UCP) Family (TC 9.B.224)

Transporter Classification Database family. Class 9: Incompletely Characterized Transport Systems; subclass 9.B: Putative transport proteins.

11 TMS uncharacterized protein (11UCP) Family No known members of this family have been characterized.